MNXR198935: Dipeptide transport via ABC system ala asp

Reaction: Ala L asp L (MNXM1369381) [side 1] + H(+) (MNXM1) [side 1] + ADP (MNXM40333) [side 1] + phosphate (MNXM9) [side 1] = Ala L asp L (MNXM1369381) [side 2] + ATP (MNXM3) [side 1] + H2O (WATER) [side 1]
Mass and charge balanced. Transport between compartments.
Compounds:
- Ala L asp L (MNXM1369381; biggM:ala_L_asp__L)
- H(+) (MNXM1; mnx:PROTON), H, charge 1, SMILES [H+]
- ADP (MNXM40333; chebi:456216), C10H12N5O10P2, charge -3, SMILES NC1=NC=NC2=C1N=CN2[C@@H]1O[C@H](COP(=O)([O-])OP(=O)([O-])[O-])[C@@H](O)[C@H]1O
- phosphate (MNXM9; chebi:43474), HO4P, charge -2, SMILES [H]OP(=O)([O-])[O-]
- ATP (MNXM3; chebi:30616), C10H12N5O13P3, charge -4, SMILES NC1=NC=NC2=C1N=CN2[C@@H]1O[C@H](COP(=O)([O-])OP(=O)([O-])OP(=O)([O-])[O-])[C@@H](O)[C@H]1O
- H2O (WATER; mnx:WATER), H2O, charge 0, SMILES [H]O[H]

The same reaction in each source database:
- BiGG DIPEPabc1 (Dipeptide transport via ABC system ala asp): ADP C10H12N5O10P2 [cytosol] + H+ [cytosol] + Phosphate [cytosol] + Ala L asp L C7H11N2O5 [cytosol] = ATP C10H12N5O13P3 [cytosol] + H2O H2O [cytosol] + Ala L asp L C7H11N2O5 [extracellular]
